Published model iWZ663: Exchange and demand reactions
Organism: an organism that the file does not name
117 reactions.

Boundary reactions, extracellular, both ways: VAL; PHE; ASN; ASP; CYS; GLN; GLU; GLY; LYS; ILE; LEU; MET; ALA; ARG; TRP; TYR; PRO; SER; THR; HIS; AD; URA; GN; CYTS; THY; DMET; ALAASP; ALAGLN; ALAGLU; ALAHIS; ALALEU; ALATHR; GLYASNL; GLYASPL; GLYCYS; GLYGLN; GLYGLUL; GLYLEU; GLYMET; GLYPHE; GLYPROL; GLYTYR; LALAGLY; METALA; PROGLY; UREA; NH3; URATE; GLC; FRU; SOR; SOT; RIB; SUC; XUL; CELLOB; GUL; MNT; MLT; MAN; MAL; FUM; LARAB; LACTOSE; TRE; GLCUNT; IDTOL; MYOI; RHA; SUCC; PYR; GL; DRIB; RAF; GAL; LAA; ACAL; FOR; ETOL; 2KLG; CHIB; HCO3; O2; CO2; PPI; PI; GL3P; CDPETN; ACP; 4HBZ; SLF; H2SO3; PROP; SAM; COA; PQQ; BT; PDXI; THDP; PNTO; NICA; RIBFLAV; THME; THF; DHF; PTRSC; SPRMD; Q8; THJ; HEME; FE2; HEMEO; RGT; SME; ACACP; H; H2O.